# HrcA regulon

Organism: Nitrobacter winogradskyi Nb-255
Source: RegPrecise 3
Regulator type: Transcription factor
Regulation mode: repressor
Size: 6 genes in 3 operons
Method: comparative genomics reconstruction; positions are relative to the first gene's start codon

Regulated operons:
Operon groS-groL
  Site: GTGGCACTCTCGCAATACGATTGCCAA at -117 (score 6)
  groS (Nwi_2573): Heat shock protein 60 family co-chaperone GroES
  groL (Nwi_2574): Heat shock protein 60 family chaperone GroEL
Operon groS-groL
  Site: CTGGCACTCGCTGGTATTGACTGCCAG at -70 (score 5.8)
  groS (Nwi_2191): Heat shock protein 60 family co-chaperone GroES
  groL (Nwi_2192): Heat shock protein 60 family chaperone GroEL
Operon groS-groL
  Site: TTGGCGCTCCAGGGCGCGGAGTGCCAA at -144 (score 5.8)
  groS (Nwi_2114): Heat shock protein 60 family co-chaperone GroES
  groL (Nwi_2113): Heat shock protein 60 family chaperone GroEL

Biological process: Heat shock response
Effector: Heat shock
Regulator family: HrcA
Regulator locus tag: Nwi_0194
Regulog: HrcA - Rhizobiales
